GINsim logical model, repository heshambarakat24/prolif-tex-atlas: MyModel_Combined_SimulationTest

The model is organized into nine functional modules representing
TCR signaling, MAPK activation, calcium/NFAT-driven exhaustion,
NFkB-mediated survival, apoptosis, cell cycle control, stress responses,
metabolic regulation, and mitochondrial dynamics.


Species
- G1S_Entry: levels 0-1
- CDK1: levels 0-1
- ATR: levels 0-1
- Replication_Stress: levels 0-1
- CHK1: levels 0-1
- Wee1: levels 0-1
- FoxM1: levels 0-1
- Plk1: levels 0-1
- CyclinB: levels 0-1
- Proliferation: levels 0-1
- Cdc25C: levels 0-1
- Mitotic_Commitment: levels 0-1
- FANCG: levels 0-1

Logical rules
- CDK1: otherwise 0
   inputs: Wee1 (inhibits), Cdc25C (activates), CyclinB (activates)
- ATR: otherwise 0
   inputs: Replication_Stress (activates)
- Replication_Stress: otherwise 0
   inputs: G1S_Entry (activates)
- CHK1: otherwise 0
   inputs: ATR (activates)
- Wee1: otherwise 0
   inputs: CHK1 (activates), Plk1 (inhibits)
- FoxM1: otherwise 0
   inputs: Plk1 (activates), CDK1 (activates)
- Plk1: otherwise 0
   inputs: FoxM1 (activates), CDK1 (activates)
- CyclinB: otherwise 0
   inputs: FoxM1 (activates)
- Proliferation: otherwise 0
   inputs: Mitotic_Commitment (activates)
- Cdc25C: otherwise 0
   inputs: CHK1 (inhibits), Plk1 (activates), CDK1 (activates)
- Mitotic_Commitment: otherwise 0
   inputs: CDK1 (activates)
- FANCG: otherwise 0
   inputs: Replication_Stress (activates)